A biosynthetic gene cluster
Organism: Kitasatospora mediocidica (NCBI taxon 58352)
Biosynthetic class: PKS
Locus: MF139773.1, positions 6894-168396
Annotation: completeness unknown, quality questionable, entry retired (Duplicate of BGC0001662).

Genes, in cluster order
- cleP (AWC08646.1; 159 aa, + strand): putative transcriptional regulator
- cleO (AWC08647.1; 261 aa, - strand): putative 4-guanidinobutyramide hydrolase. predicted role: biosynthetic, additional
- cleN (AWC08648.1; 255 aa, + strand): putative type II TE. predicted role: biosynthetic, additional; domain order Thioesterase
- cleM (AWC08649.1; 963 aa, + strand): putative LuxR-family transcriptional regulator. predicted role: regulatory
- cleL (AWC08650.1; 209 aa, - strand): putative two-component system response regulator. predicted role: regulatory
- cleK (AWC08651.1; 417 aa, - strand): putative histidine kinase. predicted role: regulatory
- cleJ (AWC08652.1; 177 aa, + strand): hypothetical protein
- cleI (AWC08653.1; 164 aa, + strand): putative membrane protein
- cleH (AWC08654.1; 518 aa, + strand): putative membrane protein
- cle1 (AWC08655.1; 8119 aa, + strand): polyketide synthase type I. predicted role: biosynthetic; domain order ACP - PKS_KS(Modular-KS) - PKS_AT - PKS_KR - ACP - PKS_KS(Modular-KS) - PKS_AT - PKS_KR - ACP - PKS_KS(Modular-KS) - PKS_AT - PKS_DH - PKS_KR - ACP - PKS_KS(Modular-KS) - PKS_AT - PKS_KR - ACP - PKS_KS(Modular-KS) - PKS_AT - PKS_KR - ACP - PKS_Docking_Cterm
- cle2 (AWC08656.1; 3377 aa, + strand): polyketide synthase type I. predicted role: biosynthetic; domain order PKS_Docking_Nterm - PKS_KS(Modular-KS) - PKS_AT - PKS_DH - PKS_KR - ACP - PKS_KS(Modular-KS) - PKS_AT - PKS_KR - ACP - PKS_Docking_Cterm
- cle3 (AWC08657.1; 8399 aa, + strand): polyketide synthase type I. predicted role: biosynthetic; domain order PKS_KS(Modular-KS) - PKS_AT - PKS_DH - PKS_KR - ACP - PKS_KS(Modular-KS) - PKS_AT - PKS_KR - ACP - PKS_KS(Modular-KS) - PKS_AT - PKS_DH - PKS_KR - ACP - PKS_KS(Modular-KS) - PKS_AT - PKS_KR - ACP - PKS_KS(Modular-KS) - PKS_AT - PKS_DH - PKS_KR - ACP - PKS_Docking_Cterm
- cle4 (AWC08658.1; 1651 aa, + strand): polyketide synthase type I. predicted role: biosynthetic; domain order PKS_Docking_Nterm - PKS_KS(Modular-KS) - PKS_AT - PKS_KR - ACP - PKS_Docking_Cterm
- cle5 (AWC08659.1; 5163 aa, + strand): polyketide synthase type I. predicted role: biosynthetic; domain order PKS_Docking_Nterm - PKS_KS(Modular-KS) - PKS_AT - PKS_KR - ACP - PKS_KS(Modular-KS) - PKS_AT - PKS_DH - PKS_KR - ACP - PKS_KS(Modular-KS) - PKS_AT - PKS_DH - PKS_KR - ACP - PKS_Docking_Cterm
- cle6 (AWC08660.1; 7131 aa, + strand): polyketide synthase type I. predicted role: biosynthetic; domain order PKS_Docking_Nterm - PKS_KS(Modular-KS) - PKS_AT - PKS_DH - PKS_KR - ACP - PKS_KS(Modular-KS) - PKS_AT - PKS_DH - PKS_KR - ACP - PKS_KS(Modular-KS) - PKS_AT - PKS_DH - PKS_KR - ACP - PKS_KS(Modular-KS) - PKS_AT - PKS_DH - PKS_KR - ACP - PKS_Docking_Cterm
- cle7 (AWC08661.1; 3212 aa, + strand): polyketide synthase type I. predicted role: biosynthetic; domain order PKS_Docking_Nterm - PKS_KS(Modular-KS) - PKS_AT - PKS_KR - ACP - PKS_KS(Modular-KS) - PKS_AT - PKS_KR - ACP - PKS_Docking_Cterm
- cle8 (AWC08662.1; 5702 aa, + strand): polyketide synthase type I. predicted role: biosynthetic; domain order PKS_Docking_Nterm - PKS_KS(Modular-KS) - PKS_AT - PKS_DH - PKS_KR - ACP - PKS_KS(Modular-KS) - PKS_AT - PKS_DH - PKS_ER - PKS_KR - ACP - PKS_KS(Modular-KS) - PKS_AT - PKS_DH - PKS_KR - ACP - PKS_Docking_Cterm
- cle9 (AWC08663.1; 3833 aa, + strand): polyketide synthase type I. predicted role: biosynthetic; domain order PKS_Docking_Nterm - PKS_KS(Modular-KS) - PKS_AT - PKS_DH - PKS_KR - ACP - PKS_KS(Modular-KS) - PKS_AT - PKS_DH - PKS_KR - ACP - Thioesterase
- cleG (AWC08664.1; 314 aa, - strand): ACP acyltransferase. predicted role: biosynthetic, additional; domain order PKS_AT
- cleF (AWC08665.1; 223 aa, + strand): putative type II TE. predicted role: biosynthetic, additional; domain order Thioesterase
- cleE (AWC08666.1; 468 aa, + strand): putative 4-guanidinylbutanoate:CoA ligase. predicted role: biosynthetic, additional; domain order AMP-binding
- cleD (AWC08667.1; 553 aa, - strand): putative L-arginine monooxygenase
- cleC (AWC08668.1; 942 aa, - strand): putative LuxR-family transcriptional regulator. predicted role: regulatory
- cleB (AWC08669.1; 349 aa, + strand): sulfotransferase
- cleA (AWC08670.1; 196 aa, + strand): hypothetical protein

References: PMID 29349495

This cluster makes mediomiycin A (MIBiG BGC0001932).

Compounds
- mediomiycin A: C62H97NO18S, 1175.6426 Da; SMILES C[C@@H]([C@@H](/C=C/C=C/C=C/C=C/C=C/C=C/CC(C(C)C(=O)C[C@@H](C[C@@H](/C=C/C[C@@H](C[C@H](C[C@@H](/C=C/C[C@H](C[C@@H](/C=C/C[C@H](C[C@H](CCCN)O)O)O)O)O)O)O)O)O)OS(=O)(=O)O)O)[C@H](C(C)/C=C/CC/C=C/C=C/C=C(\C)/C(=O)O)O; database ids pubchem:70697904

See also: BGC0001662